Pathway figure: Biosynthetic pathway for the antibiotic valanimycin
Paper: Investigations of valanimycin biosynthesis: Elucidation of the role of seryl-tRNA. Ram P. Garg, et al. Proc Natl Acad Sci U S A. 2008 May 6;105(18):6543-6547. PMC2373340, F1
Possible Homo sapiens genes, matched automatically to the figure's text: PTPN5

Caption: Biosynthetic pathway for the antibiotic valanimycin. The pathway proceeds from l-valine and l-serine through the intermediacy of isobutylhydroxylamine.
